glycerol kinase
KEGG ortholog K00864
Symbol: glpK, GK
EC: 2.7.1.30

[Reactions catalysed]
  ATP + Glycerol <=> ADP + sn-Glycerol 3-phosphate (R00847)

[Pathways]
  Glycerolipid metabolism (map00561)
  Metabolic pathways (map01100)
  Biosynthesis of secondary metabolites (map01110)
  PPAR signaling pathway (map03320)
  Plant-pathogen interaction (map04626)

[Diseases]
  Glycerol kinase deficiency (H02013)

[Functional classification]
  KEGG Orthology (KO) > Brite Hierarchies > Protein families: signaling and cellular processes > Exosome
  Enzymes > 2. Transferases > 2.7  Transferring phosphorus-containing groups > 2.7.1  Phosphotransferases with an alcohol group as acceptor > 2.7.1.30  glycerol kinase
  Exosome > Exosomal proteins > Exosomal proteins of other body fluids (saliva and urine)

[Genes in model organisms]
  Homo sapiens (human): GK, GK2, GK3
  Mus musculus (house mouse): Gykl1, Gk2, Gk
  Drosophila melanogaster (fruit fly): mri, Gk1, Gk2, CG8298
  Caenorhabditis elegans (nematode): R11F4.1
  Saccharomyces cerevisiae (budding yeast): GUT1
  Arabidopsis thaliana (thale cress): NHO1
  Escherichia coli K-12 MG1655: glpK
  Bacillus subtilis subsp. subtilis 168: glpK
  Rattus norvegicus (rat): Gk2, Gykl1, Gk
  Danio rerio (zebrafish): zgc:172295
  Oryza sativa japonica (Japanese rice): 4337206
  Mycobacterium tuberculosis H37Rv: glpK
  Pseudomonas aeruginosa PAO1: PA1487, PA3579, glpK
  Synechocystis sp. PCC 6803: glpK

[Cross-references]
  COG: COG0554
  GO: 0004370

[References]
  Eastmond PJ. Glycerol-insensitive Arabidopsis mutants: gli1 seedlings lack glycerol kinase, accumulate glycerol and are more resistant to abiotic stress. Plant J 37:617-25 (2004) doi:10.1111/j.1365-313x.2003.01989.x
